Lipopeptide Biosynthesis (MetaCyc pathway class)

ModelSEED biochemistry holds 11 reactions in this class.

Broader classes: Antibiotic Biosynthesis; Secondary Metabolite Biosynthesis

Reactions placed directly in the class:
PPi + linoleyl-AMP => ATP + H+ + Linoleate
  unnamed reaction, rxn43805; EC 6.1.-.-
ACP + linoleyl-AMP <=> AMP + H+ + CPD-17732
  unnamed reaction, rxn45619
ATP + Ornithine + CPD-17732 <=> ADP + Phosphate + H+ + CPD-17733
  unnamed reaction, rxn47385
ATP + L-Threonine + CPD-17733 <=> ADP + Phosphate + H+ + CPD-17741
  exhinocandin synthetase, rxn46132
ATP + trans-4-Hydroxy-L-proline + CPD-17741 <=> ADP + Phosphate + H+ + CPD-17743
  unnamed reaction, rxn43015
ATP + 3-hydroxy-L-homotyrosine + CPD-17743 <=> ADP + Phosphate + H+ + CPD-17744
  unnamed reaction, rxn41539
ATP + L-Threonine + CPD-17744 <=> ADP + Phosphate + H+ + CPD-17746
  unnamed reaction, rxn48505
ATP + 3-hydroxy-4-methyl-L-proline + CPD-17746 <=> ADP + Phosphate + H+ + CPD-17750
  unnamed reaction, rxn47205
CPD-17750 <=> H+ + ACP + echinocandin D
  echinocandin synthetase, rxn45263
2 NADPH + 2 O2 + 2 H+ + echinocandin D => 2 H2O + 2 NADP + echinocandin C
  echinocandin D dihydroxylase, rxn42972
NADPH + O2 + H+ + echinocandin C => H2O + NADP + echinocandin B
  unnamed reaction, rxn40726